Pathway figure: Molecular mechanisms involved in atherogenic effects of Cd exposure
Paper: Association between Heavy Metals, Metalloids and Metabolic Syndrome: New Insights and Approaches. Airton C. Martins, et al. Toxics. 2023 Aug;11(8). PMC10459190, F1
Text mining of the figure suggests these Homo sapiens genes: NOS3, ENO4, AGTR1, EPHB2, MAPK1, MAPK3, MAPK11, MAPK12, MAPK13, MAPK14, MAPK8, MAPK9, MAPK10, PTGS2, MTCO2P12

Caption: Molecular mechanisms involved in atherogenic effects of Cd exposure. Cd-induced ROS overproduction promotes LDL oxidation and oxLDL internalization by macrophages, resulting in foam cell formation. LDL oxidation is also aggravated by Cd-induced PON1 inhibition. Up-regulated expression of adhesion molecules including ICAM1 and VCAM1 following Cd exposure increases monocyte adhesion and infiltration with their subsequent transformation to foam cells. Proinflammatory effect of Cd also contributes to atherogenesis through promotion of TMAO-induced NF-κB and subsequent NLRP3 inflammasome activation, as well as JAK2/STAT3-dependent M1 macrophage (Mφ) polarization. Finally, Cd-induced alterations of gut microbiota composition along with increased gut wall permeability results in an increase in circulating LPS levels, also promoting proinflammatory signaling. Different colors (pink, grey, blue, yellow) are indicative of distinct pathways for better visualization. Red and blue arrows show the increase and decrease effects
